Host Susceptibility Factors to Bacterial Infections in Type 2 Diabetes
Host Susceptibility Factors to Bacterial Infections in Type 2 Diabetes. Yunn-Hwen Gan. PLoS Pathog. 2013 Dec;9(12):e1003794. PMC3873456, F1

A decreased glutathione ratio in monocytes results in reduced IL-12 production. IL-12 induces the production of IFNγ from natural killer (NK) and T cells. IFNγ is necessary to activate the infected monocytes to become bactericidal for killing of intracellular B. pseudomallei (B. p.) and M. tuberculosis (M. tb.). The IL-12 response from monocytes infected with B. p. is dependent on TRIF and MyD88 adaptors, yet these signaling pathways do not seem to be affected by the GSH ratio . Perhaps another signaling pathway mediated by an intracellular pattern recognition receptor (PRR) is also necessary for IL-12 induction, and this pathway is modulated by GSH. The effect of GSH on diabetic NK cell and neutrophil function in response to B. p. is currently under investigation. In tuberculosis, indirect evidence where GSH was added to healthy NK cells and neutrophils in vitro shows increased cellular control of M. tb. .

Possible Mus musculus genes, matched automatically to the figure's text: Ifng, Myd88, tb
